# MYB-related transcription factor LHY
KEGG ortholog K12133
Symbol: LHY

[Pathways]
* Circadian rhythm - plant (map04712)

[Functional classification]
* KEGG Orthology (KO) > Brite Hierarchies > Protein families: genetic information processing > Transcription factors
* Transcription factors > Eukaryotic type > Helix-turn-helix > Tryptophan clusters Myb, Myb-factors

[Genes in model organisms]
* Arabidopsis thaliana (thale cress): LHY
* Oryza sativa japonica (Japanese rice): CCA1

[References]
* Schaffer R et al. The late elongated hypocotyl mutation of Arabidopsis disrupts circadian rhythms and the photoperiodic control of flowering. Cell 93:1219-29 (1998) PMID:9657154
* Mizoguchi T et al. LHY and CCA1 are partially redundant genes required to maintain circadian rhythms in Arabidopsis. Dev Cell 2:629-41 (2002) doi:10.1016/s1534-5807(02)00170-3
* Lu SX et al. CIRCADIAN CLOCK ASSOCIATED1 and LATE ELONGATED HYPOCOTYL function synergistically in the circadian clock of Arabidopsis. Plant Physiol 150:834-43 (2009) doi:10.1104/pp.108.133272
